# chalcone 4'-O-glucosyltransferase
KEGG ortholog K21372
EC: 2.4.1.286

Reactions catalysed
  Naringenin chalcone + UDP-glucose <=> 2',4,4',6'-Tetrahydroxychalcone 4'-O-glucoside + UDP (R08006)
  Eriodictyol chalcone + UDP-glucose <=> 2',3,4,4',6'-Peptahydroxychalcone 4'-O-glucoside + UDP (R08007)

Pathways
  Flavonoid biosynthesis (map00941)
  Biosynthesis of secondary metabolites (map01110)

Functional classification
  KEGG Orthology (KO) > Brite Hierarchies > Protein families: metabolism > Glycosyltransferases
  Enzymes > 2. Transferases > 2.4  Glycosyltransferases > 2.4.1  Hexosyltransferases > 2.4.1.286  chalcone 4'-O-glucosyltransferase
  Glycosyltransferases > Others > Hydrophobic molecule

Cross-references
  GO: 0102890
  CAZy: GT1

References
  Ono E et al. Yellow flowers generated by expression of the aurone biosynthetic pathway. Proc Natl Acad Sci U S A 103:11075-80 (2006) doi:10.1073/pnas.0604246103
